Reaction: 2 Phosphatidylglycerol didodecanoyl (MNXM162584) = cardiolipin tetradodecanoyl (MNXM164663) + glycerol (MNXM89612)
Not balanced or not checked.
Compounds:
- Phosphatidylglycerol didodecanoyl (MNXM162584; seedM:cpd15535)
- cardiolipin tetradodecanoyl (MNXM164663; seedM:cpd15425)
- glycerol (MNXM89612; chebi:17754), C3H8O3, charge 0, SMILES OCC(O)CO

The same reaction in each source database:
- ModelSEED: 2 Phosphatidylglycerol didodecanoyl = Glycerol + cardiolipin tetradodecanoyl

Names: cardiolipin synthase (periplasmic, n-C12:0); CLPNS120pp; cardiolipin synthase (n-C12:0)

Source identifiers: ModelSEED rxn08226
MetaNetX MNXR135750
